OptFlux repository model iTT548: Threonine and Lysine Metabolism
Organism: an organism that the file does not name
22 reactions and 23 genes.

1. ATP:L-aspartate 4-phosphotransferase (R226), EC 2.7.2.4
   L-Aspartate + Adenosine 5'-triphosphate (ATP) <=> Adenosine 5'-diphosphate (ADP) + 4-Phospho-L-aspartate  (cytoplasm)
   Genes: TTC0166

2. L-Aspartate-4-semialdehyde:NADP+ oxidoreductase (phosphorylating) (R225), EC 1.2.1.11
   Hydron + Reduced nicotinamide adenine dinucleotide phosphate (NADPH) + 4-Phospho-L-aspartate <=> Orthophosphate + Nicotinamide adenine dinucleotide phosphate (NADP) + L-Aspartate 4-semialdehyde  (cytoplasm)
   Genes: TTC0177

3. L-Homoserine:NAD+ oxidoreductase (R223), EC 1.1.1.3
   Hydron + Nicotinamide adenine dinucleotide (NADH) + L-Aspartate 4-semialdehyde => Nicotinamide adenine dinucleotide (NAD) + L-Homoserine  (cytoplasm)
   Genes: TTC0115

4. ATP:L-homoserine O-phosphotransferase (R222), EC 2.7.1.39
   Adenosine 5'-triphosphate (ATP) + L-Homoserine => Adenosine 5'-diphosphate (ADP) + Hydron + O-Phospho-L-homoserine  (cytoplasm)
   Genes: TTC1028

5. L-homoserine:NADP+ oxidoreductase (R224), EC 1.1.1.3
   Hydron + Reduced nicotinamide adenine dinucleotide phosphate (NADPH) + L-Aspartate 4-semialdehyde => Nicotinamide adenine dinucleotide phosphate (NADP) + L-Homoserine  (cytoplasm)
   Genes: TTC0115

6. (1R,2S)-1-hydroxybutane-1,2,4-tricarboxylate:NAD+ oxidoreductase (decarboxylating) (R268), EC 1.1.1.87
   Nicotinamide adenine dinucleotide (NAD) + Homoisocitrate <=> Hydron + Nicotinamide adenine dinucleotide (NADH) + Oxaloglutarate  (cytoplasm)
   Genes: TTC1012

7. N-acetyl-alpha-aminoadipate-phosphate reductase (R271), EC 1.2.1.38
   Hydron + Reduced nicotinamide adenine dinucleotide phosphate (NADPH) + N2-Acetyl-L-aminoadipyl-delta-phosphate => Orthophosphate + Nicotinamide adenine dinucleotide phosphate (NADP) + N2-Acetyl-L-aminoadipate semialdehyde  (cytoplasm)
   Genes: TTC0386 or TTC1542

8. N2-acetyl-alpha-aminoadipate semialdehyde transaminase (R563), EC 2.6.1.-
   L-Glutamate + N2-Acetyl-L-aminoadipate semialdehyde => alpha-Ketoglutaric acid + N2-Acetyl-L-lysine  (cytoplasm)
   Genes: TTC1393

9. acetyl-CoA:2-oxoglutarate C-acetyltransferase (thioester-hydrolysing, carboxymethyl forming) (R266), EC 2.3.3.14
   H2O + Acetyl-CoA + alpha-Ketoglutaric acid => Coenzyme A (CoA) + Homocitrate  (cytoplasm)
   Genes: TTC1550

10. Glutaryl-CoA:dihydrolipoamide S-succinyltransferase (R274), EC 2.3.1.61
   Glutaryl-CoA + Enzyme N6-(dihydrolipoyl)lysine <=> Coenzyme A (CoA) + [Dihydrolipoyllysine-residue succinyltransferase] S- glutaryldihydrolipoyllysine, S-Glutaryldihydrolipoamide-E  (cytoplasm)
   Genes: TTC1699

11. alpha-aminoadipate acetyltransferase (R564), EC 6.3.2.-
   Acetyl-CoA + L-2-Aminoadipate <=> Hydron + Coenzyme A (CoA) + N2-Acetyl-L-aminoadipate  (cytoplasm)
   Genes: TTC1543

12. N-acetylaminoadipate kinase (R270), EC 2.7.2.-
   Adenosine 5'-triphosphate (ATP) + N2-Acetyl-L-aminoadipate => Adenosine 5'-diphosphate (ADP) + N2-Acetyl-L-aminoadipyl-delta-phosphate  (cytoplasm)
   Genes: TTC1541 or TTC1586

13. methanogen homoaconitase (R565), EC 4.2.1.114
   Homocitrate => H2O + Homoisocitrate  (cytoplasm)
   Genes: TTC1546 and TTC1547

14. L-2-aminoadipate:2-oxoglutarate aminotransferase (R269), EC 2.6.1.39
   alpha-Ketoglutaric acid + L-2-Aminoadipate <=> L-Glutamate + 2-Oxoadipate  (cytoplasm)
   Genes: TTC0043

15. (1R,2S)-1-hydroxybutane-1,2,4-tricarboxylate:NAD+ oxidoreductase (decarboxylating) (R267), EC 1.1.1.87
   Oxaloglutarate <=> CO2 + 2-Oxoadipate  (cytoplasm)
   Genes: TTC1012

16. 2-Oxoadipate:lipoamde 2-oxidoreductase(decarboxylating and acceptor-succinylating) (R273), EC 1.2.4.2
   Enzyme N6-(lipoyl)lysine + 2-Oxoadipate => CO2 + [Dihydrolipoyllysine-residue succinyltransferase] S- glutaryldihydrolipoyllysine, S-Glutaryldihydrolipoamide-E  (cytoplasm)
   Genes: TTC1698

17. N2-acetyl-L-lysine deacetylase (R272), EC 3.5.1.-
   H2O + N2-Acetyl-L-lysine => L-Lysine + Acetate  (cytoplasm)
   Genes: TTC1396

18. O-phospho-L-homoserine phosphate-lyase (adding water;L-threonine-forming) (R221), EC 4.2.3.1
   H2O + O-Phospho-L-homoserine => L-Threonine + Orthophosphate  (cytoplasm)
   Genes: TTC0117

19. L-threonine acetaldehyde-lyase (glycine-forming) (R217), EC 4.1.2.5
   L-Threonine => Glycine + Acetaldehyde  (cytoplasm)
   Genes: TTC0397

20. L-threonine ammonia-lyase (2-oxobutanoate-forming) (R220), EC 4.3.1.19
   L-Threonine => Ammonia + alpha-Ketobutyric acid  (cytoplasm)
   Genes: TTC1708

21. 4-hydroxy-tetrahydrodipicolinate synthase (R263), EC 4.2.1.52
   Pyruvate + L-Aspartate 4-semialdehyde => 2 H2O + Hydron + Dihydrodipicolinate  (cytoplasm)
   Genes: TTC0591

22. 4-Trimethylammoniobutanal:NAD+ 1-oxidoreductase (R275), EC 1.2.1.3
   H2O + Nicotinamide adenine dinucleotide (NAD) + 4-Trimethylammoniobutanal => Hydron + Nicotinamide adenine dinucleotide (NADH) + 4-Trimethylammoniobutanoate  (cytoplasm)
   Genes: TTC0513

Genes: TTC0397, TTC1708, TTC0117, TTC1028, TTC0115, TTC0177, TTC0166, TTC0591, TTC1550, TTC1012, TTC0043, TTC1541, TTC1586, TTC0386, TTC1542, TTC1396, TTC1698, TTC1699, TTC0513, TTC1393, TTC1543, TTC1546, TTC1547